EC 3.2.1.169: protein O-GlcNAcase (BRENDA) (part 1 of 4)
Reaction: [protein]-3-O-(N-acetyl-beta-D-glucosaminyl)-L-serine + H2O = [protein]-L-serine + N-acetyl-D-glucosamine
Class: Hydrolases > Glycosylases > Glycosidases, i.e. enzymes that hydrolyse O- and S-glycosyl compounds
Synonyms: beta-N-acetylglucosaminidase, BtGH84, CpNagJ, CpOGA, cytoplasmic O-GlcNAcase, glycoside hydrolase O-GlcNAcase, hexosaminidase, hOGA, mNCOAT, NagJ, NCOAT, neutral hexosaminidase C, neutral O-GlcNAcase, O-GlcNAc hydrolase, O-GlcNAc selective N-acetyl-beta-D-glucosaminidase, O-GlcNAc specific beta-N-acetylglucosaminidase, O-GlcNAc-selective N-acetyl-beta-D-glucosaminidase, O-GlcNAc-selective-N-acetyl-beta-D-glucosaminidase, O-GlcNAcase, OGA, OGA-FL, OGA-NV
KEGG pathways: Amino sugar and nucleotide sugar metabolism
MetaCyc pathways: chitin degradation II (Vibrio); chitin degradation III (Serratia); protein O-[N-acetyl]-glucosylation

Protein:
- Rattus norvegicus, Homo sapiens, Chlorocebus aethiops, Bos taurus, Cricetulus griseus, Clostridium perfringens, Corynebacterium pseudotuberculosis, Corynebacterium pseudotuberculosis DSM-20689, Drosophila melanogaster [Ngoh 2009, Dorfmueller 2009, Lee 2006, Cetinbas 2006, Macauley 2010, Kim 2006, Macauley 2009, Macauley 2005a, Greig 2009, Gao 2001, Wells 2002, Macauley 2005b, Stubbs 2006, Dong 1994, Mariappa 2015, Shadnezhad 2016, Akan 2016, Selvan 2017]
- Sprague-Dawley male rats. GlcN (30 micromol/kg/min) or physiological saline (control) is intravenously infused into the rats for 2 h; Rattus norvegicus [Duran-Reyes 2010]
- BT_4395 (Q89ZI2); Bacteroides thetaiotaomicron [He 2009, He 2010, Dennis 2006]
- HEXA (P06865); Homo sapiens [Gao 2001]
- nagJ (Q0TR53); Clostridium perfringens [Dorfmueller 2009, Rao 2006, Borodkin 2018]
- OGA (O60502); Homo sapiens [Borodkin 2018, Chen 2018, Elsen 2017, Li 2017]
- Oga (Q9EQQ9); Mus musculus [Toleman 2006, Keembiyehetty 2015]

Natural substrates and products:
- O-GlcNAcase uses a catalytic mechanism involving substrate-assisted catalysis. In this mechanism, the leaving group is expelled from the anomeric center by nucleophilic attack of the 2-acetamido group of the substrate to form an oxazoline intermediate; Homo sapiens [Macauley 2010]
- catalyzes the cleavage of beta-O-linked N-acetyl-beta-D-glucosaminide from modified proteins and is a member of the family 84 glycoside hydrolases; Homo sapiens [Macauley 2005b]
- catalyzing the hydrolytic cleavage of beta-O-linked 2-acetamido-2-deoxy-D-glycopyranose (O-GlcNAc) from serine and threonine residues of posttranslationally modified proteins; Homo sapiens [Cetinbas 2006]
- enzyme cleaves 4-nitrophenyl N-acetyl-beta-D-glucosaminide from modified proteins and also cleaves 4-nitrophenyl N-acetyl-beta-D-thioglucosaminide; Bacteroides thetaiotaomicron [Dennis 2006]
- enzyme is responsible for removal of the O-GlcNAc post-translational modification, is being increasingly used to aid in discerning the roles played by this form of intracellular glycosylation; Homo sapiens [Macauley 2009]
- enzyme removes N-acetyl-beta-D-glucosaminide from proteins; Homo sapiens [Lee 2006]
- enzyme that removes N-acetyl-beta-D-glucosamine from O-GlcNAcylated proteins; Homo sapiens [Dorfmueller 2009]
- enzyme that removes O-GlcNAc from O-GlcNAcylated proteins; Clostridium perfringens [Dorfmueller 2009]
- has O-GlcNAcase activity against O-GlcNAcylated human proteins, suggesting that the enzyme is a suitable model for further studies into the function of human O-GlcNAcase; Clostridium perfringens [Rao 2006]
- removes O-N-acetyl-glucosamine residues from O-GlcNAcylated proteins; Rattus norvegicus [Duran-Reyes 2010]
- strong selectivity for O-GlcNAc-synthetic glycopeptides. Enzyme does not cleave 4-nitrophenylGalNAc and is highly selective for O-GlcNAc bearing glycopeptides. O-GlcNAcase is involved in the regulated removal of O-GlcNAc from O-GlcNAc-bearing glycoproteins in the nucleoplasmic and cytoplasmic compartments of cells; Rattus norvegicus [Dong 1994]
- when a substrate contains a modest leaving group as well as a poor nucleophile, the catalytic efficiency of the enzyme is synergistically impaired; Bacteroides thetaiotaomicron [He 2010]
- [protein]-3-O-(N-acetyl-beta-D-glucosaminyl)-L-serine + H2O -> [protein]-L-serine + N-acetyl-D-glucosamine; Homo sapiens, Clostridium perfringens, Mus musculus, Drosophila melanogaster [Borodkin 2018, Mariappa 2015, Keembiyehetty 2015, Akan 2016, Elsen 2017, Selvan 2017]
- [protein]-3-O-(N-acetyl-beta-D-glucosaminyl)-L-threonine + H2O -> [protein]-L-threonine + N-acetyl-D-glucosamine; Homo sapiens, Clostridium perfringens, Mus musculus, Drosophila melanogaster [Borodkin 2018, Mariappa 2015, Keembiyehetty 2015, Akan 2016, Elsen 2017, Selvan 2017]

Substrates and products:
- fluorescein di-N-acetyl-beta-D-galactosaminide (FDGalNAc) is not cleaved by these enzymes, the O-GlcNAcase has substrate specificity toward O-GlcNAc but not O-GalNAc; Homo sapiens [Kim 2006]
- shows no activity against other monosaccharides either in alpha or beta linkage to 4-nitrophenyl, such as, 4-nitrophenyl-alpha-D-GlcNAc, 4-nitrophenyl-alpha-D-glucose, 4-nitrophenyl-beta-D-glucose, 4-nitrophenyl-alpha-D-GalNAc, 4-nitrophenyl-beta-D-GalNAc, 4-nitrophenyl-alpha-D-galactose, 4-nitrophenyl-beta-D-galactose, 4-nitrophenyl-alpha-D-mannose, 4-nitrophenyl-alpha-L-fructose; Rattus norvegicus [Dong 1994]
- substitution of GlcNAc at other positions prevents cleavage, for example, Gal(1-3)GlcNAc-p-nitrophenol, Gal(1-4)GlcNAc, Gal(1-3)GlcNAc, and UDP-GlcNAc, the enzyme specifically cleave GlcNAc at C-1 position in beta-linkage to other groups; Rattus norvegicus [Dong 1994]
- the enzyme can hydrolyze all biantennary glycoforms from human and ovine immunglobuline G; Corynebacterium pseudotuberculosis, Corynebacterium pseudotuberculosis DSM-20689 [Shadnezhad 2016]
- the enzyme cannot hydrolyze bisecting N-acetyl-beta-D-glucosaminide and shows no activity on bovine or caprine immunoglobuline G and 4-methylumbelliferyl N-acetyl-beta-D-glucosaminide; Corynebacterium pseudotuberculosis, Corynebacterium pseudotuberculosis DSM-20689 [Shadnezhad 2016]
- 2-acetamido-2-deoxy-5-fluoro-beta-D-glucopyranosyl fluoride + H2O -> fluoride + N-acetyl-beta-D-glucosaminide (a substrate contains a modest leaving group as well as a poor nucleophile, the catalytic efficiency of the enzyme is synergistically impaired. Testing a wide range of such substrates and obtained co-crystals of BtGH84, to test if under the right conditions, such a substrate might be trapped in the active site unhydrolyzed); Bacteroides thetaiotaomicron [He 2010]
- 3,4,6-triacetyl-O-GlcNAc-Fmoc-Ser-OH + H2O -> ?; Clostridium perfringens [Mariappa 2015]
- 3,4,6-triacetyl-O-GlcNAc-Fmoc-Thr-OH + H2O -> ?; Clostridium perfringens [Mariappa 2015]
- 3,4-difluorophenyl 2-deoxy-2-amino-N,O3,O4,O6-tetraacetyl-beta-D-glucopyranoside + H2O -> 2-deoxy-2-amino-N,O3,O4,O6-tetraacetyl-beta-D-glucopyranose + 3,4-difluorophenol; Homo sapiens [Greig 2009]
- 3,4-difluorophenyl 2-deoxy-2-amino-O3,O4,O6-triacetyl-N-butanoyl-beta-D-glucopyranoside + H2O -> 2-deoxy-2-amino-O3,O4,O6-triacetyl-N-butanoyl-beta-D-glucopyranose + 3,4-difluorophenol; Homo sapiens [Greig 2009]
- 3,4-difluorophenyl 2-deoxy-2-amino-O3,O4,O6-triacetyl-N-difluoroacetyl-beta-D-glucopyranoside + H2O -> 2-deoxy-2-amino-O3,O4,O6-triacetyl-N-difluoroacetyl-beta-D-glucopyranose + 3,4-difluorophenol; Homo sapiens [Greig 2009]
- 3,4-difluorophenyl 2-deoxy-2-amino-O3,O4,O6-triacetyl-N-fluoroacetyl-beta-D-glucopyranoside + H2O -> 2-deoxy-2-amino-O3,O4,O6-triacetyl-N-fluoroacetyl-beta-D-glucopyranose + 3,4-difluorophenol; Homo sapiens [Greig 2009]
- 3,4-difluorophenyl 2-deoxy-2-amino-O3,O4,O6-triacetyl-N-trifluoroacetyl-beta-D-glucopyranoside + H2O -> 2-deoxy-2-amino-O3,O4,O6-triacetyl-N-trifluoroacetyl-beta-D-glucopyranose + 3,4-difluorophenol; Homo sapiens [Greig 2009]
- 3,4-difluorophenyl 2-deoxy-2-difluoroacetamido-beta-D-glucopyranoside + H2O -> 3,4-difluorophenol + 2-deoxy-2-difluoroacetamido-beta-D-glucopyranose (a substrate contains a modest leaving group as well as a poor nucleophile, the catalytic efficiency of the enzyme is synergistically impaired. Testing a wide range of such substrates and obtained co-crystals of BtGH84, to test if under the right conditions, such a substrate might be trapped in the active site unhydrolyzed); Bacteroides thetaiotaomicron [He 2010]
- 3,4-dinitrophenyl 2-deoxy-2-amino-N,O3,O4,O6-tetraacetyl-beta-D-glucopyranoside + H2O -> 2-deoxy-2-amino-N,O3,O4,O6-tetraacetyl-beta-D-glucopyranose + 3,4-dinitrophenol; Homo sapiens [Greig 2009]
- 3,4-dinitrophenyl 2-deoxy-2-amino-O3,O4,O6-triacetyl-N-butanoyl-beta-D-glucopyranoside + H2O -> 2-deoxy-2-amino-O3,O4,O6-triacetyl-N-butanoyl-beta-D-glucopyranose + 3,4-dinitrophenol; Homo sapiens [Greig 2009]
- 3,4-dinitrophenyl 2-deoxy-2-amino-O3,O4,O6-triacetyl-N-difluoroacetyl-beta-D-glucopyranoside + H2O -> 2-deoxy-2-amino-O3,O4,O6-triacetyl-N-difluoroacetyl-beta-D-glucopyranose + 3,4-dinitrophenol; Homo sapiens [Greig 2009]
- 3,4-dinitrophenyl 2-deoxy-2-amino-O3,O4,O6-triacetyl-N-fluoroacetyl-beta-D-glucopyranoside + H2O -> 2-deoxy-2-amino-O3,O4,O6-triacetyl-N-fluoroacetyl-beta-D-glucopyranose + 3,4-dinitrophenol; Homo sapiens [Greig 2009]
- 3,4-dinitrophenyl 2-deoxy-2-amino-O3,O4,O6-triacetyl-N-trifluoroacetyl-beta-D-glucopyranoside + H2O -> 2-deoxy-2-amino-O3,O4,O6-triacetyl-N-trifluoroacetyl-beta-D-glucopyranose + 3,4-dinitrophenol; Homo sapiens [Greig 2009]
- 3,4-dinitrophenyl N-acetyl-beta-D-glucosaminide + H2O -> 3,4-dinitrophenol + N-acetyl-beta-D-glucosamine; Homo sapiens [Cetinbas 2006]
- 3-fluoro-4-nitrophenyl 2-deoxy-2-amino-N,O3,O4,O6-tetraacetyl-beta-D-glucopyranoside + H2O -> 2-deoxy-2-amino-N,O3,O4,O6-tetraacetyl-beta-D-glucopyranose + 3-fluoro-4-nitrophenol; Homo sapiens [Greig 2009]
- 3-fluoro-4-nitrophenyl 2-deoxy-2-amino-O3,O4,O6-triacetyl-N-butanoyl-beta-D-glucopyranoside + H2O -> 2-deoxy-2-amino-O3,O4,O6-triacetyl-N-butanoyl-beta-D-glucopyranose + 3-fluoro-4-nitrophenol; Homo sapiens [Greig 2009]
- 3-fluoro-4-nitrophenyl 2-deoxy-2-amino-O3,O4,O6-triacetyl-N-difluoroacetyl-beta-D-glucopyranoside + H2O -> 2-deoxy-2-amino-O3,O4,O6-triacetyl-N-difluoroacetyl-beta-D-glucopyranose + 3-fluoro-4-nitrophenol; Homo sapiens [Greig 2009]
- 3-fluoro-4-nitrophenyl 2-deoxy-2-amino-O3,O4,O6-triacetyl-N-fluoroacetyl-beta-D-glucopyranoside + H2O -> 2-deoxy-2-amino-O3,O4,O6-triacetyl-N-fluoroacetyl-beta-D-glucopyranose + 3-fluoro-4-nitrophenol; Homo sapiens [Greig 2009]
- 3-fluoro-4-nitrophenyl 2-deoxy-2-amino-O3,O4,O6-triacetyl-N-trifluoroacetyl-beta-D-glucopyranoside + H2O -> 2-deoxy-2-amino-O3,O4,O6-triacetyl-N-trifluoroacetyl-beta-D-glucopyranose + 3-fluoro-4-nitrophenol; Homo sapiens [Greig 2009]
- 3-fluoro-4-nitrophenyl N-acetyl-beta-D-glucosaminide + H2O -> 3-fluoro-4-nitrophenol + N-acetyl-beta-D-glucosamine; Homo sapiens [Cetinbas 2006]
- 3-nitrophenyl 2-deoxy-2-amino-N,O3,O4,O6-tetraacetyl-beta-D-glucopyranoside + H2O -> 2-deoxy-2-amino-N,O3,O4,O6-tetraacetyl-beta-D-glucopyranose + 3-nitrophenol; Homo sapiens [Greig 2009]
- 3-nitrophenyl 2-deoxy-2-amino-O3,O4,O6-triacetyl-N-butanoyl-beta-D-glucopyranoside + H2O -> 2-deoxy-2-amino-O3,O4,O6-triacetyl-N-butanoyl-beta-D-glucopyranose + 3-nitrophenol; Homo sapiens [Greig 2009]
- 3-nitrophenyl 2-deoxy-2-amino-O3,O4,O6-triacetyl-N-difluoroacetyl-beta-D-glucopyranoside + H2O -> 2-deoxy-2-amino-O3,O4,O6-triacetyl-N-difluoroacetyl-beta-D-glucopyranose + 3-nitrophenol; Homo sapiens [Greig 2009]
- 3-nitrophenyl 2-deoxy-2-amino-O3,O4,O6-triacetyl-N-fluoroacetyl-beta-D-glucopyranoside + H2O -> 2-deoxy-2-amino-O3,O4,O6-triacetyl-N-fluoroacetyl-beta-D-glucopyranose + 3-nitrophenol; Homo sapiens [Greig 2009]
- 3-nitrophenyl 2-deoxy-2-amino-O3,O4,O6-triacetyl-N-trifluoroacetyl-beta-D-glucopyranoside + H2O -> 2-deoxy-2-amino-O3,O4,O6-triacetyl-N-trifluoroacetyl-beta-D-glucopyranose + 3-nitrophenol; Homo sapiens [Greig 2009]
- 3-nitrophenyl N-acetyl-beta-D-glucosaminide + H2O -> 3-nitrophenol + N-acetyl-beta-D-glucosamine; Homo sapiens [Cetinbas 2006]
- 4-aminophenyl 2-(acetylamino)-2-deoxy-beta-D-glucopyranoside + H2O -> ? (67% relative activity compared to 4-nitrophenyl-beta-D-GlcNac); Rattus norvegicus [Dong 1994]
- 4-chloro-3-nitrophenyl 2-deoxy-2-amino-N,O3,O4,O6-tetraacetyl-beta-D-glucopyranoside + H2O -> 2-deoxy-2-amino-N,O3,O4,O6-tetraacetyl-beta-D-glucopyranose + 4-chloro-3-nitrophenol; Homo sapiens [Greig 2009]
- 4-chloro-3-nitrophenyl 2-deoxy-2-amino-O3,O4,O6-triacetyl-N-butanoyl-beta-D-glucopyranoside + H2O -> 2-deoxy-2-amino-O3,O4,O6-triacetyl-N-butanoyl-beta-D-glucopyranose + 4-chloro-3-nitrophenol; Homo sapiens [Greig 2009]
- 4-chloro-3-nitrophenyl 2-deoxy-2-amino-O3,O4,O6-triacetyl-N-difluoroacetyl-beta-D-glucopyranoside + H2O -> 2-deoxy-2-amino-O3,O4,O6-triacetyl-N-difluoroacetyl-beta-D-glucopyranose + 4-chloro-3-nitrophenol; Homo sapiens [Greig 2009]
- 4-chloro-3-nitrophenyl 2-deoxy-2-amino-O3,O4,O6-triacetyl-N-fluoroacetyl-beta-D-glucopyranoside + H2O -> 2-deoxy-2-amino-O3,O4,O6-triacetyl-N-fluoroacetyl-beta-D-glucopyranose + 4-chloro-3-nitrophenol; Homo sapiens [Greig 2009]
- 4-chloro-3-nitrophenyl 2-deoxy-2-amino-O3,O4,O6-triacetyl-N-trifluoroacetyl-beta-D-glucopyranoside + H2O -> 2-deoxy-2-amino-O3,O4,O6-triacetyl-N-trifluoroacetyl-beta-D-glucopyranose + 4-chloro-3-nitrophenol; Homo sapiens [Greig 2009]
- 4-chlorophenyl 2-deoxy-2-amino-N,O3,O4,O6-tetraacetyl-beta-D-glucopyranoside + H2O -> 2-deoxy-2-amino-N,O3,O4,O6-tetraacetyl-beta-D-glucopyranose + 4-chlorophenol; Homo sapiens [Greig 2009]
- 4-chlorophenyl 2-deoxy-2-amino-O3,O4,O6-triacetyl-N-butanoyl-beta-D-glucopyranoside + H2O -> 2-deoxy-2-amino-O3,O4,O6-triacetyl-N-butanoyl-beta-D-glucopyranose + 4-chlorophenol; Homo sapiens [Greig 2009]
- 4-chlorophenyl 2-deoxy-2-amino-O3,O4,O6-triacetyl-N-difluoroacetyl-beta-D-glucopyranoside + H2O -> 2-deoxy-2-amino-O3,O4,O6-triacetyl-N-difluoroacetyl-beta-D-glucopyranose + 4-chlorophenol; Homo sapiens [Greig 2009]
- 4-chlorophenyl 2-deoxy-2-amino-O3,O4,O6-triacetyl-N-fluoroacetyl-beta-D-glucopyranoside + H2O -> 2-deoxy-2-amino-O3,O4,O6-triacetyl-N-fluoroacetyl-beta-D-glucopyranose + 4-chlorophenol; Homo sapiens [Greig 2009]
- 4-chlorophenyl 2-deoxy-2-amino-O3,O4,O6-triacetyl-N-trifluoroacetyl-beta-D-glucopyranoside + H2O -> 2-deoxy-2-amino-O3,O4,O6-triacetyl-N-trifluoroacetyl-beta-D-glucopyranose + 4-chlorophenol; Homo sapiens [Greig 2009]
- 4-chlorophenyl N-acetyl-beta-D-glucosaminide + H2O -> 4-chlorophenol + N-acetyl-beta-D-glucosamine; Homo sapiens [Cetinbas 2006]
- 4-cyanophenyl 2-deoxy-2-amino-N,O3,O4,O6-tetraacetyl-beta-D-glucopyranoside + H2O -> 2-deoxy-2-amino-N,O3,O4,O6-tetraacetyl-beta-D-glucopyranose + 4-cyanophenol; Homo sapiens [Greig 2009]
- 4-cyanophenyl 2-deoxy-2-amino-O3,O4,O6-triacetyl-N-butanoyl-beta-D-glucopyranoside + H2O -> 2-deoxy-2-amino-O3,O4,O6-triacetyl-N-butanoyl-beta-D-glucopyranose + 4-cyanophenol; Homo sapiens [Greig 2009]
- 4-cyanophenyl 2-deoxy-2-amino-O3,O4,O6-triacetyl-N-difluoroacetyl-beta-D-glucopyranoside + H2O -> 2-deoxy-2-amino-O3,O4,O6-triacetyl-N-difluoroacetyl-beta-D-glucopyranose + 4-cyanophenol; Homo sapiens [Greig 2009]
- 4-cyanophenyl 2-deoxy-2-amino-O3,O4,O6-triacetyl-N-fluoroacetyl-beta-D-glucopyranoside + H2O -> 2-deoxy-2-amino-O3,O4,O6-triacetyl-N-fluoroacetyl-beta-D-glucopyranose + 4-cyanophenol; Homo sapiens [Greig 2009]
- 4-cyanophenyl 2-deoxy-2-amino-O3,O4,O6-triacetyl-N-trifluoroacetyl-beta-D-glucopyranoside + H2O -> 2-deoxy-2-amino-O3,O4,O6-triacetyl-N-trifluoroacetyl-beta-D-glucopyranose + 4-cyanophenol; Homo sapiens [Greig 2009]
- 4-methoxyphenyl 2-deoxy-2-amino-N,O3,O4,O6-tetraacetyl-beta-D-glucopyranoside + H2O -> 2-deoxy-2-amino-N,O3,O4,O6-tetraacetyl-beta-D-glucopyranoside + 4-methoxyphenol; Homo sapiens [Greig 2009]
- 4-methoxyphenyl 2-deoxy-2-amino-O3,O4,O6-triacetyl-N-butanoyl-beta-D-glucopyranoside + H2O -> 2-deoxy-2-amino-O3,O4,O6-triacetyl-N-butanoyl-beta-D-glucopyranose + 4-methoxyphenol; Homo sapiens [Greig 2009]
- 4-methoxyphenyl 2-deoxy-2-amino-O3,O4,O6-triacetyl-N-difluoroacetyl-beta-D-glucopyranoside + H2O -> 2-deoxy-2-amino-O3,O4,O6-triacetyl-N-difluoroacetyl-beta-D-glucopyranose + 4-methoxyphenol; Homo sapiens [Greig 2009]
- 4-methoxyphenyl 2-deoxy-2-amino-O3,O4,O6-triacetyl-N-fluoroacetyl-beta-D-glucopyranoside + H2O -> 2-deoxy-2-amino-O3,O4,O6-triacetyl-N-fluoroacetyl-beta-D-glucopyranose + 4-methoxyphenol; Homo sapiens [Greig 2009]
- 4-methoxyphenyl 2-deoxy-2-amino-O3,O4,O6-triacetyl-N-trifluoroacetyl-beta-D-glucopyranoside + H2O -> 2-deoxy-2-amino-O3,O4,O6-triacetyl-N-trifluoroacetyl-beta-D-glucopyranose + 4-methoxyphenol; Homo sapiens [Greig 2009]
- 4-methylumbelliferyl 2-(acetylamino)-2-deoxy-beta-D-glucopyranoside + H2O -> ? (33% relative activity compared to 4-nitrophenyl-beta-D-GlcNac); Rattus norvegicus [Dong 1994]
- 4-methylumbelliferyl 2-acetamido-2-deoxy-beta-D-glucopyranoside + H2O -> 4-methylumbelliferone + 2-acetamido-2-deoxy-beta-D-glucopyranose (substrate with a 4-methylumbelliferone leaving group. A substrate contains a modest leaving group as well as a poor nucleophile, the catalytic efficiency of the enzyme is synergistically impaired. Testing a wide range of such substrates and obtained co-crystals of BtGH84, to test if under the right conditions, such a substrate might be trapped in the active site unhydrolyzed); Bacteroides thetaiotaomicron [He 2010]
- 4-methylumbelliferyl 2-deoxy-2-amino-N,O3,O4,O6-tetraacetyl-beta-D-glucopyranoside + H2O -> 2-deoxy-2-amino-N,O3,O4,O6-tetraacetyl-beta-D-glucopyranose + 4-methylumbelliferone; Homo sapiens [Greig 2009]
- 4-methylumbelliferyl 2-deoxy-2-amino-O3,O4,O6-triacetyl-N-butanoyl-beta-D-glucopyranoside + H2O -> 2-deoxy-2-amino-O3,O4,O6-triacetyl-N-butanoyl-beta-D-glucopyranose + 4-methylumbelliferone; Homo sapiens [Greig 2009]
- 4-methylumbelliferyl 2-deoxy-2-amino-O3,O4,O6-triacetyl-N-difluoroacetyl-beta-D-glucopyranoside + H2O -> 2-deoxy-2-amino-O3,O4,O6-triacetyl-N-difluoroacetyl-beta-D-glucopyranose + 4-methylumbelliferone; Homo sapiens [Greig 2009]
- 4-methylumbelliferyl 2-deoxy-2-amino-O3,O4,O6-triacetyl-N-fluoroacetyl-beta-D-glucopyranoside + H2O -> 2-deoxy-2-amino-O3,O4,O6-triacetyl-N-fluoroacetyl-beta-D-glucopyranose + 4-methylumbelliferone; Homo sapiens [Greig 2009]
- 4-methylumbelliferyl 2-deoxy-2-amino-O3,O4,O6-triacetyl-N-trifluoroacetyl-beta-D-glucopyranoside + H2O -> 2-deoxy-2-amino-O3,O4,O6-triacetyl-N-trifluoroacetyl-beta-D-glucopyranose + 4-methylumbelliferone; Homo sapiens [Greig 2009]
- 4-methylumbelliferyl beta-D-N-acetylglucosaminide + H2O -> 4-methylumbelliferone + beta-D-N-acetylglucosamine; Homo sapiens, Clostridium perfringens [Borodkin 2018]
- 4-methylumbelliferyl N-acetyl-beta-D-glucosaminide + H2O -> 4-methylumbelliferone + N-acetyl-beta-D-glucosamine; Homo sapiens, Mus musculus, Clostridium perfringens, Bacteroides thetaiotaomicron, Drosophila melanogaster [Cetinbas 2006, Toleman 2006, Rao 2006, Macauley 2005b, Dennis 2006, Chen 2018, Selvan 2017]
- 4-methylumbelliferyl N-acetyl-beta-D-glucosaminide + H2O -> 4-methylumbelliferone + N-acetyl-beta-D-glucosamine (MUGlcNAc); Homo sapiens [Kim 2006]
- 4-methylumbelliferyl N-acetyl-beta-D-glucosaminide + H2O -> 4-methylumbelliferone + N-acetyl-beta-D-glucosamine (fluorogenic substrate, 4MU-NAG); Homo sapiens [Dorfmueller 2009]
- 4-methylumbelliferyl N-difluoroacetyl-beta-D-glucosaminide + H2O -> 4-methylumbelliferone + N-difluoroacetyl-beta-D-glucosamine; Homo sapiens, Bacteroides thetaiotaomicron [Macauley 2005b, Dennis 2006]
- 4-methylumbelliferyl N-fluoroacetyl-beta-D-glucosaminide + H2O -> 4-methylumbelliferone + N-fluoroacetyl-beta-D-glucosamine; Homo sapiens, Bacteroides thetaiotaomicron [Macauley 2005a, Macauley 2005b, Dennis 2006]
- 4-methylumbelliferyl N-trifluoroacetyl-beta-D-glucosaminide + H2O -> 4-methylumbelliferone + N-trifluoroacetyl-beta-D-glucosamine; Homo sapiens, Bacteroides thetaiotaomicron [Macauley 2005b, Dennis 2006]
- 4-methylumbelliferyl-2-acetamido-2-deoxy-beta-D-glucopyranoside + H2O -> 4-methylumbelliferol + N-acetyl-beta-D-glucosamine; Homo sapiens [Macauley 2009]
- 4-methylumbelliferyl-N-acetyl-beta-D-glucosaminide + H2O -> 4-methylumbelliferone + N-acetyl-beta-D-glucosamine (fluorogenic substrate, 4MU-NAG); Clostridium perfringens [Dorfmueller 2009]
- 4-nitrophenyl 2-deoxy-2-amino-N,O3,O4,O6-tetraacetyl-beta-D-glucopyranoside + H2O -> 2-deoxy-2-amino-N,O3,O4,O6-tetraacetyl-beta-D-glucopyranose + 4-nitrophenol; Homo sapiens [Greig 2009]
- 4-nitrophenyl 2-deoxy-2-amino-O3,O4,O6-triacetyl-N-butanoyl-beta-D-glucopyranoside + H2O -> 2-deoxy-2-amino-O3,O4,O6-triacetyl-N-butanoyl-beta-D-glucopyranose + 4-nitrophenol; Homo sapiens [Greig 2009]
- 4-nitrophenyl 2-deoxy-2-amino-O3,O4,O6-triacetyl-N-difluoroacetyl-beta-D-glucopyranoside + H2O -> 2-deoxy-2-amino-O3,O4,O6-triacetyl-N-difluoroacetyl-beta-D-glucopyranose + 4-nitrophenol; Homo sapiens [Greig 2009]
- 4-nitrophenyl 2-deoxy-2-amino-O3,O4,O6-triacetyl-N-fluoroacetyl-beta-D-glucopyranoside + H2O -> 2-deoxy-2-amino-O3,O4,O6-triacetyl-N-fluoroacetyl-beta-D-glucopyranose + 4-nitrophenol; Homo sapiens [Greig 2009]
- 4-nitrophenyl 2-deoxy-2-amino-O3,O4,O6-triacetyl-N-trifluoroacetyl-beta-D-glucopyranoside + H2O -> 2-deoxy-2-amino-O3,O4,O6-triacetyl-N-trifluoroacetyl-beta-D-glucopyranose + 4-nitrophenol; Homo sapiens [Greig 2009]
- 4-nitrophenyl beta-D-GlcNAc + H2O -> 4-nitrophenol + N-acetyl-D-glucosamine; Rattus norvegicus [Dong 1994]
- 4-nitrophenyl N-acetyl-beta-D-glucosaminide + H2O -> 4-nitrophenol + N-acetyl-beta-D-glucosamine; Homo sapiens, Mus musculus, Bacteroides thetaiotaomicron, Clostridium perfringens, Rattus norvegicus [Lee 2006, Cetinbas 2006, Toleman 2006, Kim 2006, Macauley 2009, He 2009, Rao 2006, Macauley 2005a, Wells 2002, Macauley 2005b, Dennis 2006, Stubbs 2006, Duran-Reyes 2010, Elsen 2017]
- 4-nitrophenyl N-acetyl-beta-D-thioglucosaminide + H2O -> 4-nitrophenol + N-acetyl-beta-D-thioglucosamine; Bacteroides thetaiotaomicron [Dennis 2006]
- 4-nitrophenyl N-acetyl-beta-D-thioglucosaminide + H2O -> 4-nitrophenol + N-acetyl-beta-D-thioglucosamine (enzyme cleaves p-nitrophenyl-S-GlcNAc with comparable efficiency as p-nitrophenyl-O-GlcNAc); Homo sapiens [Macauley 2005a]
- [alpha-crystallin B chain]-3-O-(N-acetyl-beta-D-glucosaminyl)-L-serine + H2O -> [alpha-crystallin B chain]-L-serine + N-acetyl-D-glucosamine (the sequence of alpha-crystallin B chain is FPTSTSLSPFYLR); Homo sapiens [Li 2017]
- [dHCF peptide]-3-O-(N-acetyl-beta-D-glucosaminyl)-L-threonine + H2O -> [dHCF peptide]-L-threonine + N-acetyl-D-glucosamine (i.e. VPSgTMSAN); Clostridium perfringens [Mariappa 2015]
- [ELK1 protein]-3-O-(N-acetyl-beta-D-glucosaminyl)-L-threonine + H2O -> [ELK1 protein]-L-threonine + N-acetyl-D-glucosamine (the sequence of ELK1 protein is FWSTLSPI); Homo sapiens [Li 2017]
- [host cell factor protein]-3-O-(N-acetyl-beta-D-hexosaminyl)-L-threonine + H2O -> [host cell factor protein]-L-threonine + N-acetyl-D-hexosamine (the sequence of host cell factor protein is IVPSVtASHSLR, t indicates the HexNAc-modified residue); Drosophila melanogaster [Selvan 2017]
- [lamin B1]-3-O-(N-acetyl-beta-D-glucosaminyl)-L-threonine + H2O -> [lamin B1]-L-threonine + N-acetyl-D-glucosamine (the sequence of lamin B1 protein is KLSPSPSSRVTVS); Homo sapiens [Li 2017]
- [nucleoporin 153]-3-O-(N-acetyl-beta-D-hexosaminyl)-L-serine + H2O -> [nucleoporin 153]-L-serine + N-acetyl-D-hexosamine (the seque4nce of nucleoporin 153 is FDLIIKPTVPVVsKPSTTDPIQSSK. s indicates the HexNAc-modified residue); Drosophila melanogaster [Selvan 2017]
- [TAB1 protein]-3-O-(N-acetyl-beta-D-glucosaminyl)-L-serine + H2O -> [TAB1 protein]-L-serine + N-acetyl-D-glucosamine; Clostridium perfringens, Drosophila melanogaster [Mariappa 2015, Selvan 2017]
- [TAB1 protein]-3-O-(N-acetyl-beta-D-glucosaminyl)-L-serine + H2O -> [TAB1 protein]-L-serine + N-acetyl-D-glucosamine (the sequence of TAB1 protein is VPYSSAQS); Homo sapiens [Li 2017]
- Ala-Ser(O-GlcNAc)-Tyr + H2O -> Ala-Ser-Tyr + N-acetyl-beta-D-glucosamine (is synthesized using standard N-(9-fluorenyl)methoxycarbonyl (FMOC) chemistry); Homo sapiens [Wells 2002]
- fluorescein di(N-acetyl-beta-D-glucosaminide) + H2O -> fluorescein mono(N-acetyl-beta-D-glucosaminide) + N-acetyl-D-glucosamine; Mus musculus, Drosophila melanogaster [Keembiyehetty 2015, Akan 2016]
- fluorescein di(N-acetyl-beta-D-glucosaminide) + H2O -> fluorescein mono(N-acetyl-beta-D-glucosaminide) + N-acetyl-D-glucosamine (FDGlcNAc, fluorogenic substrate); Homo sapiens [Kim 2006]
- GlcNAc beta(1-4)GlcNAc + H2O -> N-acetyl-D-glucosamine + N-acetyl-D-glucosamine (4% relative activity. Enzyme can cleave terminal Glc-NAc from disaccharides to a limited extent as long as GlcNAc is linked to the other saccharides beta-linkage at the C-1 position); Rattus norvegicus [Dong 1994]
- GlcNAc beta(1-6)Gal + H2O -> N-acetyl-D-glucosamine + beta-D-galactose (29% relative activity. Enzyme can cleave terminal Glc-NAc from disaccharides to a limited extent as long as GlcNAc is linked to the other saccharides beta-linkage at the C-1 position); Rattus norvegicus [Dong 1994]
- GlcNAcbeta(1-6)Man-beta-1-OMe + H2O -> N-acetyl-D-glucosamine + methyl beta-D-mannoside (33% relative activity. Enzyme can cleave terminal Glc-NAc from disaccharides to a limited extent as long as GlcNAc is linked to the other saccharides beta-linkage at the C-1 position); Rattus norvegicus [Dong 1994]
- methyl 2-deoxy-2-amino-N,O3,O4,O6-tetraacetyl-beta-D-glucopyranoside + H2O -> 2-deoxy-2-amino-N,O3,O4,O6-tetraacetyl-beta-D-glucopyranose + methanol; Homo sapiens [Greig 2009]
- methyl 2-deoxy-2-amino-O3,O4,O6-triacetyl-N-butanoyl-beta-D-glucopyranoside + H2O -> 2-deoxy-2-amino-O3,O4,O6-triacetyl-N-butanoyl-beta-D-glucopyranose + methanol; Homo sapiens [Greig 2009]
- methyl 2-deoxy-2-amino-O3,O4,O6-triacetyl-N-difluoroacetyl-beta-D-glucopyranoside + H2O -> 2-deoxy-2-amino-O3,O4,O6-triacetyl-N-difluoroacetyl-beta-D-glucopyranose + methanol; Homo sapiens [Greig 2009]
- methyl 2-deoxy-2-amino-O3,O4,O6-triacetyl-N-fluoroacetyl-beta-D-glucopyranoside + H2O -> 2-deoxy-2-amino-O3,O4,O6-triacetyl-N-fluoroacetyl-beta-D-glucopyranose + methanol; Homo sapiens [Greig 2009]
- methyl 2-deoxy-2-amino-O3,O4,O6-triacetyl-N-trifluoroacetyl-beta-D-glucopyranoside + H2O -> 2-deoxy-2-amino-O3,O4,O6-triacetyl-N-trifluoroacetyl-beta-D-glucopyranose + methanol; Homo sapiens [Greig 2009]
- N-acetyl-4-aminophenyl N-acetyl-beta-D-glucosaminide + H2O -> N-acetyl-4-aminophenol + N-acetyl-beta-D-glucosamine; Homo sapiens [Cetinbas 2006]
- P-(GlcNAc)STST + H2O -> PSTST + N-acetyl-D-glucosamine; Rattus norvegicus [Dong 1994]
- phenyl 2-deoxy-2-amino-N,O3,O4,O6-tetraacetyl-beta-D-glucopyranoside + H2O -> 2-deoxy-2-amino-N,O3,O4,O6-tetraacetyl-beta-D-glucopyranose + phenol; Homo sapiens [Greig 2009]
- phenyl 2-deoxy-2-amino-O3,O4,O6-triacetyl-N-butanoyl-beta-D-glucopyranoside + H2O -> 2-deoxy-2-amino-O3,O4,O6-triacetyl-N-butanoyl-beta-D-glucopyranose + phenol; Homo sapiens [Greig 2009]
- phenyl 2-deoxy-2-amino-O3,O4,O6-triacetyl-N-difluoroacetyl-beta-D-glucopyranoside + H2O -> 2-deoxy-2-amino-O3,O4,O6-triacetyl-N-difluoroacetyl-beta-D-glucopyranose + phenol; Homo sapiens [Greig 2009]
- phenyl 2-deoxy-2-amino-O3,O4,O6-triacetyl-N-fluoroacetyl-beta-D-glucopyranoside + H2O -> 2-deoxy-2-amino-O3,O4,O6-triacetyl-N-fluoroacetyl-beta-D-glucopyranose + phenol; Homo sapiens [Greig 2009]
- phenyl 2-deoxy-2-amino-O3,O4,O6-triacetyl-N-trifluoroacetyl-beta-D-glucopyranoside + H2O -> 2-deoxy-2-amino-O3,O4,O6-triacetyl-N-trifluoroacetyl-beta-D-glucopyranose + phenol; Homo sapiens [Greig 2009]
- phenyl N-acetyl-beta-D-glucosaminide + H2O -> phenol + N-acetyl-beta-D-glucosamine; Homo sapiens [Cetinbas 2006]
- VPST(GlcNAc)MSAN + H2O -> VPSTMSAN + N-acetyl-beta-D-glucosamine; Drosophila melanogaster [Selvan 2017]
- YSD-(GlcNAc)SPSTST + H2O -> YSDSPSTST + N-acetyl-D-glucosamine; Rattus norvegicus [Dong 1994]

References:
[Ngoh 2009] Ngoh, G.A.; Facundo, H.T.; Hamid, T.; Dillmann, W.; Zachara, N.E.; Jones, S.P. Unique hexosaminidase reduces metabolic survival signal and sensitizes cardiac myocytes to hypoxia/reoxygenation injury (2009), Circ. Res., 104, 41-49.
[Dorfmueller 2009] Dorfmueller, H.C.; Borodkin, V.S.; Schimpl, M.; van Aalten, D.M.F. GlcNAcstatins are nanomolar inhibitors of human O-GlcNAcase inducing cellular hyper-O-GlcNAcylation (2009), Biochem. J., 420, 221-227.
[Lee 2006] Lee, T.N.; Alborn, W.E.; Knierman, M.D.; Konrad, R.J. The diabetogenic antibiotic streptozotocin modifies the tryptic digest pattern for peptides of the enzyme O-GlcNAc-selective N-acetyl-beta-D-glucosaminidase that contain amino acid residues essential for enzymatic activity (2006), Biochem. Pharmacol., 72, 710-718.
[Cetinbas 2006] Cetinbas, N.; Macauley, M.S.; Stubbs, K.A.; Drapala, R.; Vocadlo, D.J. Identification of Asp174 and Asp175 as the Key Catalytic Residues of Human O-GlcNAcase by Functional Analysis of Site-Directed Mutants (2006), Biochemistry, 45, 3835-3844.
[Toleman 2006] Toleman, C.; Paterson, A.J.; Kudlow, J.E. Location and characterization of the O-GlcNAcase active site (2006), Biochim. Biophys. Acta, 1760, 829-839.
[Macauley 2010] Macauley, M.S.; Vocadlo, D.J. Increasing O-GlcNAc levels: An overview of small-molecule inhibitors of O-GlcNAcase (2010), Biochim. Biophys. Acta, 1800, 107-121.
[Kim 2006] Kim, E.J.; Kang, D.O.; Love, D.C.; Hanover, J.A. Enzymatic characterization of O-GlcNAcase isoforms using a fluorogenic GlcNAc substrate (2006), Carbohydr. Res., 341, 971-982.
[Macauley 2009] Macauley, M.S.; Vocadlo, D.J. Enzymatic characterization and inhibition of the nuclear variant of human O-GlcNAcase (2009), Carbohydr. Res., 344, 1079-1084.
[He 2009] He, Y.; Martinez-Fleites, C.; Bubb, A.; Gloster, T.M.; Davies, G.J. Structural insight into the mechanism of streptozotocin inhibition of O-GlcNAcase (2009), Carbohydr. Res., 344, 627-631.
[Rao 2006] Rao, F.V.; Dorfmueller, H.C.; Villa, F.; Allwood, M.; Eggleston, I.M.; van Aalten, D.M. Structural insights into the mechanism and inhibition of eukaryotic O-GlcNAc hydrolysis (2006), EMBO J., 25, 1569-1578.
[Macauley 2005a] Macauley, M.S.; Stubbs, K.A.; Vocadlo, D.J. O-GlcNAcase catalyzes cleavage of thioglycosides without general acid catalysis (2005), J. Am. Chem. Soc., 127, 17202-17203.
[Greig 2009] Greig, I.R.; Macauley, M.S.; Williams, I.H.; Vocadlo, D.J. Probing synergy between two catalytic strategies in the glycoside hydrolase O-GlcNAcase using multiple linear free energy relationships (2009), J. Am. Chem. Soc., 131, 13415-13422.
[He 2010] He, Y.; Macauley, M.S.; Stubbs, K.A.; Vocadlo, D.J.; Davies, G.J. Visualizing the Reaction Coordinate of an O-GlcNAc Hydrolase (2010), J. Am. Chem. Soc., 132, 1807-1809.
[Gao 2001] Gao, Y.; Wells, L.; Comer, F.I.; Parker, G.J.; Hart, G.W. Dynamic O-glycosylation of nuclear and cytosolic proteins: cloning and characterization of a neutral, cytosolic beta-N-acetylglucosaminidase from human brain (2001), J. Biol. Chem., 276, 9838-9845.
[Wells 2002] Wells, L.; Gao, Y.; Mahoney, J.A.; Vosseller, K.; Chen, C.; Rosen, A.; Hart, G.W. Dynamic O-glycosylation of nuclear and cytosolic proteins: further characterization of the nucleocytoplasmic beta-N-acetylglucosaminidase, O-GlcNAcase (2002), J. Biol. Chem., 277, 1755-1761.
[Macauley 2005b] Macauley, M.S.; Whitworth, G.E.; Debowski, A.W.; Chin, D.; Vocadlo, D.J. O-GlcNAcase uses substrate-assisted catalysis: kinetic analysis and development of highly selective mechanism-inspired inhibitors (2005), J. Biol. Chem., 280, 25313-25322.
[Dennis 2006] Dennis, R.J.; Taylor, E.J.; Macauley, M.S.; Stubbs, K.A.; Turkenburg, J.P.; Hart, S.J.; Black, G.N.; Vocadlo, D.J.; Davies, G.J. Structure and mechanism of a bacterial beta -glucosaminidase having O-GlcNAcase activity (2006), Nat. Struct. Mol. Biol., 13, 365-371.
[Stubbs 2006] Stubbs, K.A.; Zhang, N.; Vocadlo, D.J. A divergent synthesis of 2-acyl derivatives of PUGNAc yields selective inhibitors of O-GlcNAcase (2006), Org. Biomol. Chem., 4, 839-845.
[Duran-Reyes 2010] Duran-Reyes, G.; Pascoe-Lira, D.; Garcia-Macedo, R.; Medina-Navarro, R.; Rosales-Torres, A.M.; Vergara-Onofre, M.; Foyo-Niembro, E.; Gutierrez-Rodriguez, M.E.; Garcia-Gutierrez, M.T.; Valladares-Salgado, A.; Kumate, J.; Cruz, M. O-GlcNAc-selective-N-acetyl-beta-D-glucosaminidase activity and mRNA expression in muscle is related to glucosamine-induced insulin resistance (2010), Pharmacology, 85, 121-130.
[Dong 1994] Dong, D.L.; Hart, G.W. Purification and characterization of an O-GlcNAc selective N-acetyl-beta-D-glucosaminidase from rat spleen cytosol (1994), J. Biol. Chem., 269, 19321-19330.
[Borodkin 2018] Borodkin, V.S.; Rafie, K.; Selvan, N.; Aristotelous, T.; Navratilova, I.; Ferenbach, A.T.; van Aalten, D.M.F. O-GlcNAcase fragment discovery with fluorescence polarimetry (2018), ACS Chem. Biol., 13, 1353-1360 .
[Mariappa 2015] Mariappa, D.; Selvan, N.; Borodkin, V.; Alonso, J.; Ferenbach, A.T.; Shepherd, C.; Navratilova, I.H.; van Aalten, D.M.F. A mutant O-GlcNAcase as a probe to reveal global dynamics of protein O-GlcNAcylation during Drosophila embryonic development (2015), Biochem. J., 470, 255-262 .
[Chen 2018] Chen, W.; Shen, S.; Dong, L.; Zhang, J.; Yang, Q. Selective inhibition of beta-N-acetylhexosaminidases by thioglycosyl-naphthalimide hybrid molecules (2018), Bioorg. Med. Chem., 26, 394-400 .
[Shadnezhad 2016] Shadnezhad, A.; Naegeli, A.; Collin, M. CP40 from Corynebacterium pseudotuberculosis is an endo-beta-N-acetylglucosaminidase (2016), BMC Microbiol., 16, 261 .
[Keembiyehetty 2015] Keembiyehetty, C.; Love, D.C.; Harwood, K.R.; Gavrilova, O.; Comly, M.E.; Hanover, J.A. Conditional knock-out reveals a requirement for O-linked N-acetylglucosaminase (O-GlcNAcase) in metabolic homeostasis (2015), J. Biol. Chem., 290, 7097-7113 .
[Akan 2016] Akan, I.; Love, D.C.; Harwood, K.R.; Bond, M.R.; Hanover, J.A. Drosophila O-GlcNAcase deletion globally perturbs chromatin O-GlcNAcylation (2016), J. Biol. Chem., 291, 9906-9919 .
[Elsen 2017] Elsen, N.L.; Patel, S.B.; Ford, R.E.; Hall, D.L.; Hess, F.; Kandula, H.; Kornienko, M.; Reid, J.; Selnick, H.; Shipman, J.M.; Sharma, S.; Lumb, K.J.; Soisson, S.M.; Klein, D.J. Insights into activity and inhibition from the crystal structure of human O-GlcNAcase (2017), Nat. Chem. Biol., 13, 613-615 .
[Selvan 2017] Selvan, N.; Williamson, R.; Mariappa, D.; Campbell, D.G.; Gourlay, R.; Ferenbach, A.T.; Aristotelous, T.; Hopkins-Navratilova, I.; Trost, M.; van Aalten, D.M.F. A mutant O-GlcNAcase enriches Drosophila developmental regulators (2017), Nat. Chem. Biol., 13, 882-887 .
[Li 2017] Li, B.; Li, H.; Hu, C.W.; Jiang, J. Structural insights into the substrate binding adaptability and specificity of human O-GlcNAcase (2017), Nat. Commun., 8, 666 .